MNXR173609: gamma-L-glutamyl-4-aminobutyryl-[acp],reduced-FMN:oxygen oxidoreductase

Reaction: FMNH2 + gamma-L-Glutamyl-4-aminobutyryl-ACP + O2 = FMN + gamma-L-Glutamyl-4-amino-2-hydroxybutyryl-ACP + H2O
Not balanced or not checked.
EC numbers: 1.14.14.-; 1.14.14.13 (4-(gamma-L-glutamylamino)butanoyl-[BtrI acyl-carrier protein] monooxygenase)

The same reaction in each source database:
- ModelSEED rxn15862 (gamma-L-glutamyl-4-aminobutyryl-[acp],reduced-FMN:oxygen oxidoreductase; 4-(gamma-L-glutamylamino)butanoyl-[acp],reduced-FMN:oxygen oxidoreductase; R08908): O2 + FMNH2 + gamma-L-Glutamyl-4-aminobutyryl-ACP = H2O + FMN + gamma-L-Glutamyl-4-amino-2-hydroxybutyryl-ACP
